Pathway figure: Schematic diagram showing the signaling pathways involved in anti-inflammatory effects of the combination of ginsenosides Rg2 and Rh1 in macrophages
Paper: Minor Ginsenoside Rg2 and Rh1 Attenuates LPS-Induced Acute Liver and Kidney Damages via Downregulating Activation of TLR4-STAT1 and Inflammatory Cytokine Production in Macrophages. Diem Thi Ngoc Huynh, et al. Int J Mol Sci. 2020 Sep;21(18):6656. PMC7555743, F7
Candidate Homo sapiens genes, from OCR of the figure and alias matching: STAT1, IL1B, TLR4

Caption: A schematic diagram showing the signaling pathways involved in anti-inflammatory effects of the combination of ginsenosides Rg2 and Rh1 in macrophages. The combination of ginsenosides Rg2 and Rh1 suppressed inflammation by abolishing the binding of LPS to TLR4, thereby inhibiting the TLR4-mediated signaling pathway. The combined ginsenosides Rg2 and Rh1 synergistically blocked LPS-TLR4 signaling-mediated PKCδ translocation to the plasma membrane, resulting in the decrease in p38-STAT1 activation and NF-κB translocation. Additionally, the activations of p38 and IFN-β are associated with the phosphorylation of STAT1, which facilitates the dimer formation of STAT1. This allows STAT1 enter the nucleus and induce iNOS production. The NF-κB translocation to the nucleus caused the transcription of inflammatory cytokines and mediators such as IFN-β, TNF-α, IL-1β, and iNOS, but ginsenosides Rg2 and Rh1 significantly inhibited these inflammatory markers. LPS, lipopolysaccharide; TLR4, toll-like receptor 4; TAK1, transforming growth factor β-activated kinase 1; PKC-β, protein kinase C delta; NF-κB, nuclear factor-kappa B; IκB, inhibitor of kappa B alpha; MAPK, mitogen-activated protein kinase; JAK, janus kinase; STAT1, signal transducer and activator of transcription 1; IFN-β, interferon-beta; iNOS, inducible nitric oxide synthase; IL-1β, interleukin-1 beta TNF-α, tumor necrosis factor-alpha; NO, nitric oxide; P, phosphorylation.
